bisphenol A
Chlorocebus aethiops, Comparative Toxicogenomics Database, MeSH C006780

Interactions in context:
- bisphenol A inhibits the reaction [Estradiol results in increased expression of PGR protein] (PMID 21536273)

Effects on cell and tissue processes:
- bisphenol A affects ATP metabolic process, in COS Cells (PMID 32949729)
- [bisphenol A affects ATP metabolic process] which results in decreased abundance of Adenosine Triphosphate, in COS Cells (PMID 32949729)
- bisphenol A results in increased negative regulation of cell population proliferation, in COS Cells (PMID 32949729)
